OR9A2
Organism: Homo sapiens
Identifier: Q8NGT5
Protein name: Olfactory receptor 9A2

Regulation collected from pathway and interaction resources:
- AR (Androgen receptor) regulates transcription of OR9A2 [HTRIdb; PMID 20610535]

Intercellular roles and location: cell surface, plasma membrane, receptor, transmembrane